Organism: Homo sapiens

Function
Pore-forming (alpha) subunit of voltage-gated rapidly inactivating A-type potassium channels. May contribute to I(To) current in heart and I(Sa) current in neurons. Channel properties are modulated by interactions with other alpha subunits and with regulatory subunits

Enzyme or complex: Potassium voltage-gated channel subfamily D member 2 (KCND2, UniProt Q9NZV8)